Reaction: CO2 (MNXM13) + PE(16:1(9Z)/18:3(9Z,12Z,15Z)) (MNXM32516) = H(+) (MNXM1) + 1-(9Z-hexadecenoyl)-2-(9Z,12Z,15Z-octadecatrienoyl)-sn-glycero-3-phospho-L-serine (MNXM32518)
Mass and charge balanced.
Compounds:
- CO2 (MNXM13; chebi:16526), CO2, charge 0, SMILES O=C=O
- PE(16:1(9Z)/18:3(9Z,12Z,15Z)) (MNXM32516; chebi:182029), C39H70NO8P, charge 0, SMILES CC/C=C\C/C=C\C/C=C\CCCCCCCC(=O)O[C@H](COC(=O)CCCCCCC/C=C\CCCCCC)COP(=O)(O)OCCN
- H(+) (MNXM1; mnx:PROTON), H, charge 1, SMILES [H+]
- 1-(9Z-hexadecenoyl)-2-(9Z,12Z,15Z-octadecatrienoyl)-sn-glycero-3-phospho-L-serine (MNXM32518; slm:000005249), C40H69NO10P, charge -1, SMILES CC/C=C\C/C=C\C/C=C\CCCCCCCC(=O)O[C@H](COC(=O)CCCCCCC/C=C\CCCCCC)COP(=O)([O-])OC[C@H]([NH3+])C(=O)[O-]

The same reaction in each source database:
- ModelSEED: H+ + 1-(9Z-hexadecenoyl)-2-(9Z,12Z,15Z-octadecatrienoyl)-sn-glycero-3-phosphoserine = CO2 + 1-(9Z-hexadecenoyl)-2-(9Z,12Z,15Z-octadecatrienoyl)-sn-glycero-3-phosphoethanolamine

Names: phosphatidylserine decarboxylase; PHOSPHASERDECARB-RXN.c.metaexp.CPD-8288_CPD-8335; PS decarboxylase; phosphatidyl-L-serine carboxy-lyase; phosphatidyl-L-serine carboxy-lyase (phosphatidylethanolamine-forming); PHOSPHASERDECARB-RXN.m.metaexp.CPD-8288_CPD-8335
EC numbers: 4.1.1.65 (phosphatidylserine decarboxylase)
Source identifiers: ModelSEED rxn36963, ModelSEED rxn36986
MetaNetX MNXR182097
